Organism: Azoarcus olearius

Sub-pathway: CoA from (R)-pantothenate
Step 1 of 5: Type III pantothenate kinase, gene coaX (azo0733), UniProt A1K3E5, EC 2.7.1.33
  (R)-pantothenate + ATP = (R)-4'-phosphopantothenate + ADP + H(+) [RHEA:16373]
  Cofactors: NH4(+), K(+)
  Location: Cytoplasm
  Evidence for the pathway: by sequence model
Step 4 of 5: Phosphopantetheine adenylyltransferase, gene coaD (azo0762), UniProt A1K3H4, EC 2.7.7.3
  (R)-4'-phosphopantetheine + ATP + H(+) = 3'-dephospho-CoA + diphosphate [RHEA:19801]
  Cofactors: Mg(2+)
  Location: Cytoplasm
  Function: Reversibly transfers an adenylyl group from ATP to 4'-phosphopantetheine, yielding dephospho-CoA (dPCoA) and pyrophosphate.
  Evidence for the pathway: by sequence model

Pathway: coenzyme A biosynthesis (cofactor biosynthesis) in Azoarcus olearius.
